Regulon: CTRG_00608 regulon
Species: Candida tropicalis MYA 3404
Database: YEASTRACT+
Systematic name: CTRG_00608
Product: transcription factor BCR1
Targets: 4 genes: 0 with DNA binding evidence, 4 with expression evidence, 0 with both
Sign: positive means that the factor raises the gene's expression

RT-PCR - wt vs TF mutant (indirect evidence; PMID 29030879). Strain MYA-3404. Condition: Lee's GlcNAc medium (pH 6.8),  25.C. Genes positively regulated (1):
CTRG_03345

RT-PCR - wt vs TF mutant (indirect evidence; PMID 29030879). Strain MYA-3404. Condition: Growth on Lee's GlcNAc medium, pH 8.5, 6h-8h, 25.C. Genes negatively regulated (1):
CTRG_04296

RT-PCR - wt vs TF mutant (indirect evidence; PMID 29030879). Strain MYA-3404. Condition: Growth on Lee's GlcNAc medium, pH 4, 6h-8h, 25.C. Genes positively regulated (2):
CTRG_03942, CTRG_03710
